One subsystem of OptFlux repository model iCM925, a genome-scale metabolic model of an organism that the file does not name: 1 reaction and 4 genes.

- accoa + atp + hco3 -> adp + h + malcoa + pi in the cytoplasm. Acetyl-CoA carboxylase (EC 6.4.1.2), encoded by Cbei_1077 or Cbei_1075 or Cbei_1073 or Cbei_2754.

Genes: Cbei_1077, Cbei_1075, Cbei_1073, Cbei_2754

Subsystem: Propanoate metabolism /// Pyruvate metabolism